Pathway figure: Association of mitochondrial peptidyl Cys with functional networks according to reduction and oxidation of Cys residues
Paper: Protein Cysteines Map to Functional Networks According to Steady-state Level of Oxidation. Young-Mi Go, et al. J Proteomics Bioinform. 2011 Oct 30;4(10):196-209. PMC3352318, F7
Text mining of the figure suggests these Homo sapiens genes: UQCRC1, UQCRB, MTCH2, ECHS1, PC, GRB2, SHMT2, MGST1, TGFB1, VEGFA, IKBKE, LTC4S, TNF, TUFM, SDHC, SDHA, SDHB, PNO1, IDH2, KIF11, SLC27A1, TNIP3, GOT2, NDUFS1, NDUFB3, GLUD1, HK1, ETFA, ADCYAP1, ACADM, MDH2, UQCRC2, ETFB, UQCRH, NFKBIA, SLC25A4, EGF, UQCRFS1, UQCRQ, ERBB2, UQCR10, CYC1, UQCRHL, NDUFAB1

Caption: Association of mitochondrial peptidyl Cys with functional networks according to reduction and oxidation of Cys residues. Percent reduction values for Cys more reduced than average (Panel A) and more oxidized than average (Panel B) were analyzed by Ingenuity Pathway Analysis. In A, more reduced peptides (n=24) associated with functional networks of lipid metabolism, small molecule biochemistry and cancer (Score 39). In B, more oxidized peptides (n=13) associated with cellular function and maintenance (Score 36). Abbreviations: ADCYAP1, adenylate cyclase activating polypeptide 1; ECHS1, short-chain enoyl-CoA hydratase; ETFA, electron-transferring favoprotein-A; ETFB, electron-transferring favoprotein-B; GLUD1, glutamate dehydrogenase-1; GOT2, aspartate aminotransferase-2; HK1, hexokinase-1; IDH2, isocitrate dehydrogenase-2; MDH2, malate dehydrogenase-2; MGST1, microsomal glutathione-S-transferase-1; MTCH2, mitochondrial carrier homolog-2; NDUFAB1, NADH-ubiquinone oxidoreductase subunit AB1 (ACPM, acyl carrier protein, mitochondrial); SHMT2, serine hydroxymethyltransferase-2; SLC25A4, solute carrier family 25-A4 (adenine nucleotide translocase-1, ANT1); SDHA, succinate dehydrogenase subunit A; SDHC, succinate dehydrogenase subunit C; TBK1, TANK-binding kinase 1; TUFM, mitochondrial translational protein Tu; UQCRB, ubiquinol-cytochrome c reductase binding protein; UQCRC1, ubiquinol-cytochrome c reductase core protein 1; UQCRC2, ubiquinol-cytochrome c reductase core protein 2; UQCRQ, ubiquinol-cytoch rome c reductase, complex III subunit VII.
